Pathway figure: Mechanisms and prospects of circular RNAs and their interacting signaling pathways in colorectal cancer
Paper: Mechanisms and prospects of circular RNAs and their interacting signaling pathways in colorectal cancer. Shuwei Wang, et al. Front Oncol. 2022;12:949656. PMC9382640, F2
Candidate Homo sapiens genes, from OCR of the figure and alias matching: MTOR, GSK3B, PDK1

Caption: The circRNA/MAPK signaling axis in CRC. This signaling pathway is initiated by the binding of activated growth factors, such as epidermal growth factor (EGF), to tyrosine kinase receptors on the cell surface. This causes the downstream RAS to increase the GTP binding state. RAS-GTP dimers recruit RAF or RAF/MEK dimers to the plasma membrane and promote the activation of RAF and the formation of MEK homologous dimers. This is followed by activation and phosphorylation of downstream ERKs. Finally, ERKs induce phosphorylation of transcription factors and other substrates to participate in cell proliferation, differentiation, migration, and apoptosis in the nucleus.
